Kinetic measurements of one enzymatic reaction
Homo sapiens: alcohol dehydrogenase (EC 1.1.1.1), ADH1B (P00325). Source: Physiological function and kinetic mechanism of human liver alcohol dehydrogenase as 5 beta-cholestane-3 alpha,7 alpha,12 alpha,26-tetrol dehydrogenase (PMID 6338006).
  - forward direction; tissue liver; rate law Michaelis-Menten; pH 9, 25 °C; concentration(NAD+) 0 to 0.0002 M, Km(NAD+) 1.3e-05 ± 2e-08 M, Kd(NAD+) 9.62e-05 M, concentration(3alpha,7alpha,12alpha,26-Tetrahydroxy-5beta-cholestane) 8e-06 to 3.2e-05 M, kcat 0.12 ± 0.001 s^-1
  - forward direction; tissue liver; rate law Michaelis-Menten; pH 9, 25 °C; kcat 0.12 ± 0.001 s^-1, concentration(3alpha,7alpha,12alpha,26-Tetrahydroxy-5beta-cholestane) 0 to 3.2e-05 M, concentration(NAD+) 0.0002 M, Km(3alpha,7alpha,12alpha,26-Tetrahydroxy-5beta-cholestane) 3.2e-06 ± 8e-08 M
  - reverse direction; tissue liver; rate law Michaelis-Menten; pH 9, 25 °C; Kd(NADH) 1.2e-05 M, concentration(NADH) 0 to 0.0002 M, Km(NADH) 1.31e-05 ± 6e-07 M, kcat 2.2 ± 0.06 s^-1, concentration(3alpha,7alpha,12alpha-Trihydroxy-5beta-cholestan-26-al) 8e-06 to 3.2e-05 M
  - reverse direction; tissue liver; rate law Michaelis-Menten; pH 9, 25 °C; concentration(NADH) 0 to 0.0002 M, concentration(3alpha,7alpha,12alpha-Trihydroxy-5beta-cholestan-26-al) 8e-06 to 3.2e-05 M, Km(3alpha,7alpha,12alpha-Trihydroxy-5beta-cholestan-26-al) 1.09e-05 ± 3e-07 M, kcat 2.2 ± 0.06 s^-1
  - reverse direction; tissue liver; inhibited by 1,10-Phenanthroline; rate law Inhibition; pH 7, 25 °C; concentration(NADH) 0.0002 M, concentration(1,10-Phenanthroline) 1e-06 to 0.1 M, Ki(1,10-Phenanthroline) 7.94e-05 M, concentration(3alpha,7alpha,12alpha-Trihydroxy-5beta-cholestan-26-al) 2e-05 M
  - reverse direction; tissue liver; inhibited by Isobutyramide; rate law Competitive inhibition; pH 7, 25 °C; concentration(NADH) 0.0002 M, concentration(Isobutyramide) 1e-06 to 0.1 M, Ki(Isobutyramide) 0.002 M
  - forward direction; tissue liver; rate law Sequential Bi Bi; pH 9, 25 °C; Km(3alpha,7alpha,12alpha,26-Tetrahydroxy-5beta-cholestane) 3.2e-06 ± 8e-08 M, kcat 0.12 ± 0.001 s^-1, Km(NAD+) 1.3e-05 ± 2e-08 M, Kd(NAD+) 9.62e-05 M, concentration(NAD+) 0 to 0.0002 M, concentration(3alpha,7alpha,12alpha,26-Tetrahydroxy-5beta-cholestane) 0 to 3.2e-05 M
  - reverse direction; tissue liver; rate law Sequential Bi Bi; pH 9, 25 °C; Km(NADH) 1.31e-05 ± 6e-07 M, concentration(3alpha,7alpha,12alpha-Trihydroxy-5beta-cholestan-26-al) 0 to 3.2e-05 M, Km(3alpha,7alpha,12alpha-Trihydroxy-5beta-cholestan-26-al) 1.09e-05 ± 3e-07 M, concentration(NADH) 0 to 0.0002 M, Kd(NADH) 1.2e-05 M, kcat 2.2 ± 0.06 s^-1

Reaction: NAD+ + 3alpha,7alpha,12alpha,26-Tetrahydroxy-5beta-cholestane <-> NADH + H+ + 3alpha,7alpha,12alpha-Trihydroxy-5beta-cholestan-26-al (SABIO-RK)